iACB23LX: Novel high-quality model of A. baumannii ATCC 17978 (BioModels MODEL2309120001): Ascorbate and aldarate metabolism
Organism: Acinetobacter baumannii ATCC 17978
8 reactions and 5 genes.

1. L-ascorbate 6-phosphate lactonase, EC 3.1.1.-
   L-ascorbate-6-phosphate + H2O -> 3-keto-L-gulonate-6-phosphate + H+  (cytosol)

2. 3-keto-L-gulonate 6-phosphate decarboxylase, EC 4.1.1.85
   3-keto-L-gulonate-6-phosphate + H+ -> CO2 + L-Xylulose 5-phosphate  (cytosol)

3. L-xylulose 5-phosphate 3-epimerase, EC 5.-.-.-, 5.1.3.22
   L-Xylulose 5-phosphate -> L-Ribulose 5-phosphate  (cytosol)

4. L-ribulose-phosphate 4-epimerase, EC 5.1.3.4
   L-Ribulose 5-phosphate <-> D-Xylulose 5-phosphate  (cytosol)

5. Ketoglutarate semialdehyde dehydrogenase
   2 5 Dioxopentanoate + H2O + Nicotinamide adenine dinucleotide phosphate <-> 2-Oxoglutarate + 2 H+ + Nicotinamide adenine dinucleotide phosphate - reduced  (cytosol)
   Genes: YP_001084134.1 or YP_001084864.1

6. Galactarate dehydratase, EC 4.2.1.42
   D-Galactarate -> 5-Dehydro-4-deoxy-D-glucarate + H2O  (cytosol)
   Genes: YP_001084130.1

7. Glucarate dehydratase, EC 4.2.1.40
   D-Glucarate -> 5-Dehydro-4-deoxy-D-glucarate + H2O  (cytosol)
   Genes: YP_001084132.1

8. UDPglucose 6-dehydrogenase, EC 1.1.1.22
   H2O + 2 Nicotinamide adenine dinucleotide + UDPglucose -> UDP-D-glucuronate + 3 H+ + 2 Nicotinamide adenine dinucleotide - reduced  (cytosol)
   Genes: YP_001083160.1

Genes: YP_001084134.1, YP_001084864.1, YP_001084130.1, YP_001084132.1, YP_001083160.1